Organism: Homo sapiens
Source: DisGeNet, disease

Members (3):
- APOD, GCH1, OPRL1

Category: Hypokinesia, Antiorthostatic